hypoxanthine (Homo sapiens): relations recorded in Recon X
These relations were computed from reaction records, so a cited paper may support only one of the underlying steps.

hypoxanthine is produced from 2'-deoxyinosine [PMID 2104852, 3029074, 6087295, 6771276, 9305963, 14706628]; 9H-xanthine [PMID 1643670, 2713424, 3010873, 8248161, 8343533, 11993848]; hydrogen peroxide [PMID 1643670, 3010873, 8343533, 11993848]; inosine [PMID 2104852, 3029074, 6087295, 6771276, 9305963, 14706628].
hypoxanthine is used to produce 2'-deoxyinosine [PMID 2104852, 3029074, 6087295, 6771276, 9305963, 14706628]; 9H-xanthine [PMID 1643670, 2713424, 3010873, 8248161, 8343533, 8670112 and 5 more]; IMP(2-) [PMID 3008106, 6300847, 6853490]; hydrogen peroxide [PMID 1643670, 3010873, 8343533, 8670112, 11993848, 17301077 and 3 more]; inosine [PMID 2104852, 3029074, 6087295, 6771276, 9305963, 14706628].
hypoxanthine reacts with 2-deoxy-D-ribofuranose 1-phosphate(2-) [PMID 2104852, 3029074, 6087295, 6771276, 9305963, 14706628]; 5-O-phosphonato-alpha-D-ribofuranosyl diphosphate(5-) [PMID 1282899, 2738157, 3008106, 6300847, 6853490, 17454734 and 1 more]; alpha-D-ribose 1-phosphate(2-) [PMID 2104852, 3029074, 6087295, 6771276, 9305963, 14706628].